MNXR186080: reaction in the MetaNetX namespace

Reaction: CPD3DJ-82 (MNXM507086) + 2 FERROCYTOCHROME-B5 (MNXM726613) + O2 (MNXM735438) = Phytoceramides (MNXM680584) + 2 FERRICYTOCHROME-B5 (MNXM726595) + H2O (WATER)
Not balanced or not checked.

The same reaction in each source database:
- ModelSEED rxn45061: O2 + 2 H+ + CPD3DJ-82 + 2 FERROCYTOCHROME-B5 = H2O + 2 FERRICYTOCHROME-B5 + Phytoceramides
